PCDHA12: pathway-derived functional interactions
Reactome functional interaction network. Organism: Homo sapiens.

- PCDHA12 is acted on by [catalysis, same complex, shared input] CTNNB1.
- PCDHA12 is functionally linked, without direction, to [same complex, shared input] ACTA1, ACTA2, ACTB, ACTBL2, ACTC1, ACTG1, ACTG2, CTNNA2.
- PCDHA12 is functionally linked, without direction, to [same complex] CTNNA1, CTNNA3, CTNNAL1.
- PCDHA12 is functionally linked, without direction, to [shared input] CDH1, CDH10, CDH11, CDH12, CDH13, CDH15, CDH16, CDH17, CDH18, CDH19, CDH20, CDH22, CDH23, CDH24, CDH3, CDH4, CDH5, CDH6, CDH7, CDH8, CDH9, CDHR1, CDHR2, CELSR1, CELSR2, CELSR3, DCHS1, FAT1, FAT2, PCDH1, PCDH10, PCDH11X, PCDH11Y, PCDH12, PCDH15, PCDH20, PCDH7, PCDH8, PCDH9, PCDHA1, PCDHA10, PCDHA11, PCDHA13, PCDHA2, PCDHA3, PCDHA4, PCDHA5, PCDHA6, PCDHA7, PCDHA8, PCDHA9, PCDHAC1, PCDHAC2, PCDHB1, PCDHB10, PCDHB11, PCDHB12, PCDHB13, PCDHB14, PCDHB15, PCDHB16, PCDHB2, PCDHB3, PCDHB4, PCDHB5, PCDHB6, PCDHB7, PCDHB8, PCDHGA1, PCDHGA10, PCDHGA11, PCDHGA12, PCDHGA2, PCDHGA3, PCDHGA5, PCDHGA6, PCDHGA7, PCDHGA8, PCDHGB1, PCDHGB2, PCDHGB4, PCDHGB6, PCDHGB7, PCDHGC3, PCDHGC4, PCDHGC5.